Pathway: peptidoglycan biosynthesis
Organism: Clostridium kluyveri (strain NBRC 12016)

Class: Cell wall biogenesis

Member: D-alanine--D-alanine ligase, gene ddl (CKR_2584), UniProt B9E560, EC 6.3.2.4
  2 D-alanine + ATP = D-alanyl-D-alanine + ADP + phosphate + H(+) [RHEA:11224]
  Cofactors: Mg(2+), Mn(2+)
  Location: Cytoplasm
  Function: Cell wall formation.
  Evidence for the pathway: by sequence model
Member: Phospho-N-acetylmuramoyl-pentapeptide-transferase, gene mraY (CKR_1084), UniProt B9E0W0, EC 2.7.8.13
  UDP-N-acetyl-alpha-D-muramoyl-L-alanyl-gamma-D-glutamyl-meso-2,6-diaminopimeloyl-D-alanyl-D-alanine + di-trans,octa-cis-undecaprenyl phosphate = di-trans,octa-cis-undecaprenyl diphospho-N-acetyl-alpha-D-muramoyl-L-alanyl-D-glutamyl-meso-2,6-diaminopimeloyl-D-alanyl-D-alanine + UMP [RHEA:28386]
  Cofactors: Mg(2+)
  Location: Cell membrane; Multi-pass membrane protein
  Evidence for the pathway: by sequence model
Member: UDP-N-acetylenolpyruvoylglucosamine reductase, gene murB (CKR_3144), UniProt B9DWV2, EC 1.3.1.98
  UDP-N-acetyl-alpha-D-muramate + NADP(+) = UDP-N-acetyl-3-O-(1-carboxyvinyl)-alpha-D-glucosamine + NADPH + H(+) [RHEA:12248]
  Cofactors: FAD
  Location: Cytoplasm
  Function: Cell wall formation.
  Evidence for the pathway: by sequence model
Member: UDP-N-acetylmuramate--L-alanine ligase, gene murC (CKR_0118), UniProt B9DY44, EC 6.3.2.8
  UDP-N-acetyl-alpha-D-muramate + L-alanine + ATP = UDP-N-acetyl-alpha-D-muramoyl-L-alanine + ADP + phosphate + H(+) [RHEA:23372]
  Location: Cytoplasm
  Evidence for the pathway: by sequence model
Member: UDP-N-acetylmuramoylalanine--D-glutamate ligase, gene murD (CKR_0149), UniProt B9DY75, EC 6.3.2.9
  UDP-N-acetyl-alpha-D-muramoyl-L-alanine + D-glutamate + ATP = UDP-N-acetyl-alpha-D-muramoyl-L-alanyl-D-glutamate + ADP + phosphate + H(+) [RHEA:16429]
  Location: Cytoplasm
  Function: Cell wall formation. Catalyzes the addition of glutamate to the nucleotide precursor UDP-N-acetylmuramoyl-L-alanine (UMA).
  Evidence for the pathway: by sequence model
Member: Glutamate racemase, gene murI (CKR_0106), UniProt B9DY32, EC 5.1.1.3
  L-glutamate = D-glutamate [RHEA:12813]
  Evidence for the pathway: by sequence model
